Organism: Homo sapiens

Regulation collected from pathway and interaction resources:
1. MAPK14 (Mitogen-activated protein kinase 14) activates [this gene product] [SPIKE; PMID 17138645]
2. PLA2G6 (85/88 kDa calcium-independent phospholipase A2) activates [this gene product] [SPIKE; PMID 17138645]
3. Signalling regulators without a cited paper, each inhibits [this gene product]: CRH [Wang]
4. Signalling regulators without a cited paper, each activates [this gene product]: EDN1, IFNG, IGFBP7, IL1B, LBP, TGFB1, TNF [Wang]
5. NR3C1 (Glucocorticoid receptor) induces transcription of [this gene product] [ExTRI, NTNU.Curated, TRRUST, DoRothEA confidence D; PMID 18599619, 19570036]
6. KLF10 (Krueppel-like factor 10) induces transcription of [this gene product] [ExTRI, NTNU.Curated, TRRUST, DoRothEA confidence D; PMID 23178857]
7. KMT2B (Histone-lysine N-methyltransferase 2B) regulates transcription of [this gene product] [TRRUST; PMID 19570036]
8. KMT2D (Histone-lysine N-methyltransferase 2D) induces transcription of [this gene product] [TRRUST; PMID 19570036]
9. NFKB1 (Nuclear factor NF-kappa-B p105 subunit) induces transcription of [this gene product] [RegNetwork, TRED, TRRUST, DoRothEA confidence D; PMID 19570036]
10. RELA (Transcription factor p65) induces transcription of [this gene product] [TRRUST, DoRothEA confidence D; PMID 19570036]
11. ZBTB46 (Zinc finger and BTB domain-containing protein 46) induces transcription of [this gene product] [SIGNOR; PMID 30312731]
12. hsa-miR-1-3p targets the mRNA of [this gene product] [miRTarBase; PMID 25083871]
13. hsa-miR-512-3p targets the mRNA of [this gene product] [miRTarBase; PMID 32678165]

Intercellular roles and location: intracellular, receptor, transmembrane

Target: PTGS1
Identifier: P23219
Protein name: Prostaglandin G/H synthase 1